iCHOv1_DG44: Tyrosine metabolism
Organism: Cricetulus griseus
20 reactions and 17 genes.
The model file names no subsystems; reactions are grouped by the subsystem or pathway that their identifiers have in BiGG, VMH, KEGG or MetaCyc, so a group may be only a fragment of its pathway.

1. Formaldehyde dehydrogenase (FALDH), EC 1.1.1.284, 1.2.1.1
   Formaldehyde + Reduced glutathione + NAD+ <=> S-Formylglutathione + H+ + NADH  (cytosol)
   Genes: Adh5

2. Iodide:hydrogen-peroxide oxidoreductase (IDHPOXOXb), EC 1.11.1.8
   Iodine c + L-Tyrosine => 3-Iodo-L-tyrosine + H+ + I c  (cytosol)
   Genes: Tpo

3. Triiodothyronine Sulfotransferase (TRIODTHYSULT), EC 2.8.2.1
   3'-Phosphoadenylyl sulfate + Triiodothyronine => H+ + Adenosine 3',5'-bisphosphate + Triiodothyronine sulfate  (cytosol)
   Genes: LOC100769643 or Sult1b1

4. Tyrosine:dopa oxidase (TYRDOPO), EC 1.14.18.1
   O2 + 2 L-Tyrosine => 2 3,4-Dihydroxy-L-phenylalanine  (cytosol)
   Genes: LOC100752294

5. Tyrosine:dopa oxidase (dopaquinone producing 2) (TYRDOPO3), EC 1.14.18.1
   2 3,4-Dihydroxy-L-phenylalanine + O2 => 2 L-dopaquinone + 2 H2O  (cytosol)
   Genes: LOC100752294

6. Dopaquinone isomerase 1 (DOPAQNISO1)
   L-dopaquinone <=> 2-Carboxy-2,3-dihydro-5,6-dihydroxyindole + H+  (cytosol)

7. L-dopachrome isomerase 1 (DOPACHRMISO)
   2 2-Carboxy-2,3-dihydro-5,6-dihydroxyindole + O2 => 2 L-Dopachrome + 2 H2O  (cytosol)

8. RE3198 (RE3198C)
   L-Dopachrome + H+ + NADH <=> 2-Carboxy-2,3-dihydro-5,6-dihydroxyindole + NAD+  (cytosol)

9. L-Tyrosine oxidase (TYROX), EC 1.4.3.2
   H2O + O2 + L-Tyrosine => 3-(4-Hydroxyphenyl)pyruvate + Hydrogen peroxide + Ammonium  (cytosol)

10. Tyrosine transaminase  irreversible  mitochondrial (TYRTAim), EC 2.6.1.57, 2.6.1.5, 2.6.1.9, 2.6.1.1
   3-(4-Hydroxyphenyl)pyruvate + L-Glutamate <=> 2-Oxoglutarate + L-Tyrosine  (mitochondria)
   Genes: Tat or Got2

11. 4-[(1R)-2-Amino-1-hydroxyethyl]-1,2-benzenediol:oxygen oxidoreductase(deaminating)(flavin-containing) (41R2A1H12BOOX), EC 1.4.3.4
   H2O + Norepinephrine + O2 => 3,4-Dihydroxymandelaldehyde + Hydrogen peroxide + Ammonium  (cytosol)
   Genes: LOC100760815 or Maob

12. 3,4-Dihydroxyphenylethyleneglycol NAD+ oxidoreductase (34DHOXPEGOX), EC 1.1.1.1
   3,4-Dihydroxymandelaldehyde + H+ + NADH <=> 3,4-Dihydroxyphenylethyleneglycol + NAD+  (cytosol)
   Genes: LOC100760081 or LOC100767633 or Adh5 or LOC100759594 or LOC100767061 or Adh7

13. Dopamine Sulfotransferase (DOPASULT), EC 2.8.2.1
   Dopamine + 3'-Phosphoadenylyl sulfate => Dopamine 3-O-sulfate + H+ + Adenosine 3',5'-bisphosphate  (cytosol)
   Genes: LOC100769643

14. Fumarylacetoacetase (FUMAC), EC 3.7.1.2
   4 Fumarylacetoacetate + H2O => Acetoacetate + Fumarate + H+  (cytosol)
   Genes: Fah

15. Noradrenaline N-methyltransferase (NORANMT), EC 2.1.1.28
   S-Adenosyl-L-methionine + Norepinephrine => Adrenaline + S-Adenosyl-L-homocysteine + H+  (cytosol)
   Genes: Pnmt

16. S-Adenosyl-L-methionine:catechol O-methyltransferase (SALMCOM2), EC 2.1.1.6
   Adrenaline + S-Adenosyl-L-methionine => S-Adenosyl-L-homocysteine + H+ + Metanephrine  (cytosol)
   Genes: Comtd1

17. Tyramine Sulfotransferase (TYMSULT)
   3'-Phosphoadenylyl sulfate + Tyramine => H+ + Adenosine 3',5'-bisphosphate + Tyramine O-sulfate  (cytosol)
   Genes: LOC100769643

18. Gentisate aldehyde:NAD+ oxidoreductase Tyrosine metabolism EC:1.2.1.29 (r0558), EC 1.2.3.1
   Gentisate aldehyde + H2O + NAD+ <=> 2,5-dihydroxybenzoate + 2 H+ + NADH  (cytosol)

19. Aldehyde oxidase Tyrosine metabolism EC:1.2.3.1 (r0559), EC 1.2.1.29
   Gentisate aldehyde + H2O + O2 => 2,5-dihydroxybenzoate + Hydrogen peroxide + H+  (cytosol)

20. Steryl-Sulfatase (RE0908C)
   3,3'-diiodo-L-thyronine 4'-O-sulfate + H2O <=> 3,3'-diiodo-L-thyronine + H+ + Sulfate  (cytosol)